Urothelial Tumor
Key event 1763, AOP-Wiki

Level of organisation: Organ
Upstream events: Increase, Hyperplasia (urothelial)

Part of:
- AOP for urothelial carcinogenesis due to chemical cytotoxicity by mitochondrial impairment (AOP 335, as adverse outcome)